EC 4.4.1.14: 1-aminocyclopropane-1-carboxylate synthase (BRENDA) (part 4 of 4)
Reaction: S-adenosyl-L-methionine = 1-aminocyclopropane-1-carboxylate + methylthioadenosine

Protein in Brassica oleracea: studied in [Jakubowicz 2002]
Natural substrates and products in Brassica oleracea: S-adenosyl-L-methionine -> 1-aminocyclopropane-1-carboxylate + methylthioadenosine [Jakubowicz 2002]
Cofactors in Brassica oleracea: pyridoxal 5'-phosphate [Jakubowicz 2002]
Subunits in Brassica oleracea: x * 55000, iosenzyme ACS2 [Jakubowicz 2002]
Molecular weight in Brassica oleracea: 55000 Da (x * 55000, iosenzyme ACS2) [Jakubowicz 2002]
pI in Brassica oleracea: 5.9 (isoenzyme ACS2) [Jakubowicz 2002]
Names used in Brassica oleracea: ACS [Jakubowicz 2002]

Protein in Cucumis melo: studied in [Jakubowicz 2002]
Natural substrates and products in Cucumis melo: S-adenosyl-L-methionine -> 1-aminocyclopropane-1-carboxylate + methylthioadenosine [Jakubowicz 2002]
Cofactors in Cucumis melo: pyridoxal 5'-phosphate [Jakubowicz 2002]
Subunits in Cucumis melo: x * 56000, iosenzyme ACS1 [Jakubowicz 2002]
Molecular weight in Cucumis melo: 56000 Da (x * 56000, iosenzyme ACS1) [Jakubowicz 2002]
pI in Cucumis melo: 6.41 (isoenzyme ACS1) [Jakubowicz 2002]
Names used in Cucumis melo: ACS [Jakubowicz 2002]

Protein in Pelargonium x hortorum: studied in [Jakubowicz 2002]
Natural substrates and products in Pelargonium x hortorum: S-adenosyl-L-methionine -> 1-aminocyclopropane-1-carboxylate + methylthioadenosine [Jakubowicz 2002]
Cofactors in Pelargonium x hortorum: pyridoxal 5'-phosphate [Jakubowicz 2002]
Subunits in Pelargonium x hortorum: x * 54100, iosenzyme ACS1 [Jakubowicz 2002]
Molecular weight in Pelargonium x hortorum: 54100 Da (x * 54100, iosenzyme ACS1) [Jakubowicz 2002]
pI in Pelargonium x hortorum: 6.4 (isoenzyme ACS1) [Jakubowicz 2002]
Names used in Pelargonium x hortorum: ACS [Jakubowicz 2002]

Protein in Rosa hybrid cultivar: Q6U5H3 (comercial variety Kardinal) [Wang 2004]
Natural substrates and products in Rosa hybrid cultivar: S-adenosyl-L-methionine -> 1-aminocyclopropane-1-carboxylate + methylthioadenosine [Wang 2004]
Subunits in Rosa hybrid cultivar: x * 55000, SDS-PAGE [Wang 2004]
Molecular weight in Rosa hybrid cultivar: 55000 Da (x * 55000, SDS-PAGE) [Wang 2004]
Cloning in Rosa hybrid cultivar: expression of cDNA in Escherichia coli [Wang 2004]
Purification in Rosa hybrid cultivar: recombinant ACC synthase [Wang 2004]
Names used in Rosa hybrid cultivar: ACC synthase [Wang 2004]

Protein in Brassica juncea: L. cultivar Varuna and RH 30 [Khan 2004]; studied in [Khan 2008]
Natural substrates and products in Brassica juncea: enzyme activity may affect net photosynthetic rate through ethylene-induced changes on foliar gas exchange and leaf growth [Khan 2004]
Activators (+) in Brassica juncea: indole-3-acetic acid (the application of 0.01 mM indole-3-acetic acid on defoliated plants results in increase in ACS activity, the application of 0.1 mM indole-3-acetic acid on no-defoliation and defoliated plants increases ACS activity) [Khan 2008]
Source tissue in Brassica juncea: leaf [Khan 2008]
Names used in Brassica juncea: 1-aminocyclopropane carboxylic acid synthase [Khan 2004, Khan 2008]; ACS [Khan 2008]

Protein in Rubus idaeus: ACS1 (D8L307) [Zheng 2010]
Expression in Rubus idaeus: ethylene is not a regulatory factor of RiEXPA1 expression in raspberry fruit [Zheng 2010]
Source tissue in Rubus idaeus: fruit (transcript accumulation of ACS1 is detected at a low level only in the later stage of fruit ripening) [Zheng 2010]
Subunits in Rubus idaeus: x * 27300, calculated [Zheng 2010]
Molecular weight in Rubus idaeus: 27300 Da (x * 27300, calculated) [Zheng 2010]
pI in Rubus idaeus: 7.9 (calculated) [Zheng 2010]
Names used in Rubus idaeus: ACS1 [Zheng 2010]

Protein in Oncidium hybrid cultivar: ACS1 (M4IYI0) [Shi 2016b]
Function in Oncidium hybrid cultivar: physiological function (ethylene production is associated with ACS1 transcription) [Shi 2016b]
Source tissue in Oncidium hybrid cultivar: constitutively expressed in all tested organs [Shi 2016b]; root (low expression level) [Shi 2016b]
Subunits in Oncidium hybrid cultivar: x * 49100, calculated from sequence [Shi 2016b]
pI in Oncidium hybrid cultivar: 7.5 (calculated from sequence) [Shi 2016b]
Names used in Oncidium hybrid cultivar: ACS1 [Shi 2016b]

Protein in Mangifera indica: Manila [Lagunes 2007]
Substrates and products in Mangifera indica: S-adenosyl-L-methionine -> 1-aminocyclopropane-1-carboxylate + methylthioadenosine [Lagunes 2007]
Source tissue in Mangifera indica: fruit [Lagunes 2007]
Application in Mangifera indica: food industry (due to increased ACC synthesis treatment with 0.5 ml/l of ethylene for 12 h accelerates ripening of the fruits, fruits are edible 3 days after treatment, compared to 6-7 days for untreated mangoes) [Lagunes 2007]
Names used in Mangifera indica: 1-aminocyclopropane-1-carboxylate synthase [Lagunes 2007]; S-adenosyl-L-methionine methylthioadenosine-lyase [Lagunes 2007]

Protein in Musa acuminata: Q66VB2 (cv Giant governor) [Choudhury 2010]
Source tissue in Musa acuminata: fruit (maximum expression in ripe fruit pulp, very low expression in ripe fruit peel) [Choudhury 2010]; mRNA is not detected in root, stem and leaf tissues [Choudhury 2010]
Subunits in Musa acuminata: x * 55000, SDS-PAGE [Choudhury 2010]
Molecular weight in Musa acuminata: 55000 Da (x * 55000, SDS-PAGE) [Choudhury 2010]
Crystal structure in Musa acuminata: in silico three-dimensional modelling. The overall structure of the modelled binding site for pyridoxal 5'-phosphate and aminoethylvinylglycine in ACS1 is very similar to the known structure for the binding site in apple and tomato ACC synthase. The structures show good conservation of the catalytic residues [Choudhury 2010]

Protein in Asparagus officinalis: studied in [Bhowmik 2004]
Source tissue in Asparagus officinalis: spear (ACC synthase is rapidly induced in excised top portions but no significant ACC synthase activity is observed in excised bottom portions. In top portions, ACC synthase reaches a peak 8 h after harvest and thereafter starts to decline) [Bhowmik 2004]
Names used in Asparagus officinalis: 1-aminocyclopropane-1-carboxylate synthase [Bhowmik 2004]; ACC synthase [Bhowmik 2004]

Protein in Carica papaya: Sinta [Hidalgo 2005]
Natural substrates and products in Carica papaya: possible alternative splicing mechanism in ripening-related ACC synthase genes in hybrid papaya, possibly to modulate or fine-tune gene expression relevant to fruit ripening [Hidalgo 2005]
Source tissue in Carica papaya: fruit [Hidalgo 2005]
Cloning in Carica papaya: five clones from one gene existing as a single copy in Carica papaya Sinta genome [Hidalgo 2005]

Protein in Prunus persica: Batsch cultivar Akatsuki [Tatsuki 2006]
Natural substrates and products in Prunus persica: the suppression of fruit softening in stony hard peach cultivar is caused by a low level of ethylene production, which depends on the supressed expression of Pp-ACS-1 [Tatsuki 2006]
Source tissue in Prunus persica: fruit (Pp-ACS1 is suppressed during fruit ripening in stony hard peaches) [Tatsuki 2006]
Names used in Prunus persica: Pp-ACS1 [Tatsuki 2006]

Protein in Prunus persica var. nucipersica: studied in [Zeng 2015]
Function in Prunus persica var. nucipersica: physiological function (lack of isoform ACS1 expression is solely responsible for low levels of ethylene production in cultivar CN16) [Zeng 2015]
Expression in Prunus persica var. nucipersica: isoforms ACS1 and ACS4 show ripening-related increased expression during fruit development and ripening in cultivar CN13. The expression of isoform ACS5 decreases during fruit development [Zeng 2015]
Source tissue in Prunus persica var. nucipersica: fruit (isoforms ACS1 and ACS4 show ripening-related increased expression during fruit development and ripening in cultivar CN13. The expression of isoform ACS5 decreases during fruit development) [Zeng 2015]

Protein in Nicotiana tabacum: studied in [Avni 1994]
Organism in Nicotiana tabacum: tobacco [Avni 1994]
Specific activity (µmol/min/mg) in Nicotiana tabacum: additional information [Avni 1994]

Protein in Glycine max: ACS1 (P31531) (cv. Williams82) [Tucker 2010]
Source tissue in Glycine max: root [Tucker 2010]
Names used in Glycine max: 1-aminocyclopropane-1-carboxylic acid synthase [Tucker 2010]

Protein in Actinidia deliciosa: studied in [Tulin Oz 2010]
Function in Actinidia deliciosa: metabolism (harvest periods related to soluble solids contents content of Hayward kiwifruit significantly affect 1-aminocyclopropane-1-carboxylate synthase activity, total soluble protein content and protein profile. ACC synthase activity is suppressed, especially in early harvested fruits, by an inhibition of fruit ripening during controlled atmosphere storage) [Tulin Oz 2010]
Application in Actinidia deliciosa: agriculture (harvest periods related to soluble solids contents content of Hayward kiwifruit significantly affect 1-aminocyclopropane-1-carboxylate synthase activity, total soluble protein content and protein profile. ACC synthase activity is suppressed, especially in early harvested fruits, by an inhibition of fruit ripening during controlled atmosphere storage) [Tulin Oz 2010]

Protein in Pisum sativum: studied in [Peck 1998]
Organism in Pisum sativum: pea [Peck 1998]

Protein in Solanum lycopersicum Mill.: Mill. [Yoshida 2005]
Natural substrates and products in Solanum lycopersicum Mill.: ETOI family proteins specifically interact with and negatively regulate type 2 ACC synthase - Arabidopsis ETOI can regulate type 2 ACC synthase in a heterogous Lycopersicon esculentum [Yoshida 2005]

Protein in Carica papaya Sinta: Sinta [Hidalgo 2005]
Natural substrates and products in Carica papaya Sinta: possible alternative splicing mechanism in ripening-related ACC synthase genes in hybrid papaya, possibly to modulate or fine-tune gene expression relevant to fruit ripening [Hidalgo 2005]

Protein in Antirrhinum majus: studied in [Woltering 2005]
Source tissue in Antirrhinum majus: stem (flower stem, expression pattern of the three different genes of 1-aminocyclopropane-1-carboxylate synthase in gravistimulated stems) [Woltering 2005]

Protein in Arabidopsis sp.: studied in [Tsuchisaka 2004]
Subunits in Arabidopsis sp.: dimer (the Arabidopsis genome encodes nine ACS polypeptides that form eight functional (ACS2, ACS4-9, ACS-11) and one nonfunctional homodimer. Coexpressing the K278A and Y92A mutants of different polypeptides shows that all of them have the capacity to heterodimerize. Functional heterodimers are formed only among gen family members that belong to one or the other of the two phylogenetic branches. It is proposed that heterodimerization enhances the isoenzyme diversity of the ACS gene family and provides physiological versatility by being able to operate in a broad gradient of S-adenosylmethionine concentration in various cells/tussues during plant growth and development. Nonfunctional heterodimerization may also play a regulatory role during the plant life cycle) [Tsuchisaka 2004]

Protein in Picea glauca PG29: ACS4 (A2IA41) (PG29) [Ralph 2007]
Substrates and products in Picea glauca PG29: S-adenosyl-L-methionine -> 1-aminocyclopropane-1-carboxylate + methylthioadenosine [Ralph 2007]

Protein in Pseudomonas sp.: studied in [Penrose 1997]

References:
[Penrose 1997] Penrose, D.M.; Glick, B.R. Enzymes that regulate ethylene levels - 1-aminocyclopropane-1-carboxylic acid (ACC) deaminase, ACC synthase and ACC oxidase (1997), Indian J. Exp. Biol., 35, 1-17.
[Peck 1998] Peck, S.C.; Kende, H. Differential regulation of genes encoding 1-aminocyclopropane-1-carboxylate (ACC) synthase in etiolated pea seedlings: effects of indole-3-acetic acid, wounding, and ethylene (1998), Plant Mol. Biol., 38, 977-982.
[Avni 1994] Avni, A.; Bailey, B.A.; Mattoo, A.K.; Anderson, J.D. Induction of ethylene biosynthesis in Nicotiana tabacum by a Trichoderma viride xylanase is correlated to the accumulation of 1-aminocyclopropane-1-carboxylic acid (ACC) synthase and ACC oxidase transcripts (1994), Plant Physiol., 106, 1049-1055.
[Jakubowicz 2002] Jakubowicz, M. Structure, catalytic activity and evolutionary relationships of 1-aminocyclopropane-1-carboxylate synthase, the key enzyme of ethylene synthesis in higher plants (2002), Acta Biochim. Pol., 49, 757-774.
[Wang 2004] Wang, D.; Fan, J.; Ranu, R.S. Cloning and expression of 1-aminocyclopropane-1-carboxylate synthase cDNA from rosa (Rosa x hybrida) (2004), Plant Cell Rep., 22, 422-429.
[Yoshida 2005] Yoshida, H.; Nagata, M.; Saito, K.; Wang, K.L.; Ecker, J.R. Arabidopsis ETO1 specifically interacts with and negatively regulates type 2 1-aminocyclopropane-1-carboxylate synthases (2005), BMC Plant Biol., 5, 14.
[Bhowmik 2004] Bhowmik, P.K.; Matsui, T. Changes in the activity and expression of 1-aminocyclopropane-1-carboxylate (ACC) synthase, ACC oxidase, and phenylalanine ammonialyase in asparagus spears in response to wound-induced ethylene synthesis (2004), HortScience, 39, 1074-1078.
[Hidalgo 2005] Hidalgo, M.S.; Tecson-Mendoza, E.M.; Laurena, A.C.; Botella, J.R. Hybrid 'Sinta' papaya exhibits unique ACC synthase 1 cDNA isoforms (2005), J. Biochem. Mol. Biol., 38, 320-327.
[Tatsuki 2006] Tatsuki, M.; Haji, T.; Yamaguchi, M. The involvement of 1-aminocyclopropane-1-carboxylic acid synthase isogene, Pp-ACS1, in peach fruit softening (2006), J. Exp. Bot., 57, 1281-1289.
[Khan 2004] Khan, N.A. Activity of 1-aminocyclopropane carboxylic acid synthase in two mustard (Brassica juncea L.) cultivars differing in photosynthetic capacity (2004), Photosynthetica, 42, 477-480.
[Woltering 2005] Woltering, E.J.; Balk, P.A.; Nijenhuis-Devries, M.A.; Faivre, M.; Ruys, G.; Somhorst, D.; Philosoph-Hadas, S.; Friedman, H. An auxin-responsive 1-aminocyclopropane-1-carboxylate synthase is responsible for differential ethylene production in gravistimulated Antirrhinum majus L. flower stems (2005), Planta, 220, 403-413.
[Tsuchisaka 2004] Tsuchisaka, A.; Theologis, A. Heterodimeric interactions among the 1-amino-cyclopropane-1-carboxylate synthase polypeptides encoded by the Arabidopsis gene family (2004), Proc. Natl. Acad. Sci. USA, 101, 2275-2280.
[Lagunes 2007] Lagunes, L.; Tovar, B.; Mata, M.; Vinay-Vadillo, J.C.; De La Cruz, J.; Garcia, H.S. Effect of exogenous ethylene on ACC content and ACC oxidase activity during ripening of Manila mangoes subjected to hot water treatment (2007), Plant Foods Hum. Nutr., 62, 157-163.
[Ralph 2007] Ralph, S.G.; Hudgins, J.W.; Jancsik, S.; Franceschi, V.R.; Bohlmann, J. Aminocyclopropane carboxylic acid synthase is a regulated step in ethylene-dependent induced conifer defense. Full-length cDNA cloning of a multigene family, differential constitutive, and wound- and insect-induced expression, and cellular and subcellular (2007), Plant Physiol., 143, 410-424.
[Khan 2008] Khan, N.A.; Anjum, N.A.; Nazar, R.; Lone, P.M. Activity of 1-aminocyclopropane carboxylic acid synthase and growth of mustard (Brassica juncea) following defoliation (2008), Plant Growth Regul., 56, 151-157.
[Tucker 2010] Tucker, M.L.; Xue, P.; Yang, R. 1-Aminocyclopropane-1-carboxylic acid (ACC) concentration and ACC synthase expression in soybean roots, root tips, and soybean cyst nematode (Heterodera glycines)-infected roots (2010), J. Exp. Bot., 61, 463-472.
[Tulin Oz 2010] Tulin Oz, A.; Gulen, H.; Eris, A. The effect of harvest maturity stage on ACC synthase activity and total proteins profile in kiwifruits during normal and controlled atmosphere storages (2010), Int. J. Agric. Biol., 12, 828-832.
[Choudhury 2010] Choudhury, S.R.; Singh, S.K.; Roy, S.; Sengupta, D.N. An insight into the sequential, structural and phylogenetic properties of banana 1-aminocyclopropane-1-carboxylate synthase 1 and study of its interaction with pyridoxal-5-phosphate and aminoethoxyvinylglycine (2010), J. Biosci., 35, 281-294.
[Zheng 2010] Zheng, D.; Hrazdina, G. Cloning and characterization of an expansin gene, RiEXP1, and a 1-aminocyclopropane-1-carboxylic acid synthase gene, RiACS1 in ripening fruit of raspberry (Rubus idaeus L.) (2010), Plant Sci., 179, 133-139.
[Shi 2016b] Shi, L.S.; Liu, J.P. Molecular cloning and expression analysis of an 1-aminocyclopropane-1-carboxylate synthase gene from Oncidium Gower Ramsey (2016), Biochem. Biophys. Res. Commun., 469, 203-209 .
[Zeng 2015] Zeng, W.; Pan, L.; Liu, H.; Niu, L.; Lu, Z.; Cui, G.; Wang, Z. Characterization of 1-aminocyclopropane-1-carboxylic acid synthase (ACS) genes during nectarine fruit development and ripening (2015), Tree Genet. Genomes, 11, 18 .